Organism: Homo sapiens

Ligands in cell-cell communication lists:
ADP: listed by MetaLinksDB; metabolite activation; score 800
Adenosine triphosphate: listed by MetaLinksDB; metabolite activation; score 800
Uridine 5'-diphosphate: listed by MetaLinksDB; metabolite activation; score 800
Uridine triphosphate: listed by MetaLinksDB; metabolite activation; score 800

Receptor: P2RY8
Protein name: S-geranylgeranyl-glutathione receptor P2RY8